PUFKY_60MIN_AUXIN_TREND207_DN
Arabidopsis thaliana, PlantGSEA

Downregulated genes by 60min_Fold Change in auxin_trend207 (Table S2 PubmedID:14648238)

To increase our understanding of the mode of action of auxin, we analyzed auxin-induced changes in the Arabidopsis transcriptome with microarrays representing 20,426 Arabidopsis genes. Treatment of etiolated seedlings with low concentrations of the auxin, indole-3-acetic acid (IAA), decreased the expression levels of 23 genes, whereas it increased the expression levels of 47 genes within 20 min. After 40 min, the directional trend in genomic change was predominantly an increase in gene expression. Among the most rapidly induced changes are those in genes encoding transcription factors. Promoter regions of transiently induced genes contained DNA motifs that bind auxin response (ARFat) and silence element binding factors whereas genes induced by IAA during the entire experimental period contained MYC and ARFat DNA motifs at higher frequencies. Six structurally diverse auxins were analyzed to determine genes that are unique to a specific auxin, as well as a common set of genes that are rapidly regulated by all tested auxins, thus enabling the identification of shared DNA motifs. In addition to ARFat, analysis of promoter regions of genes induced by all six auxins revealed the presence of an abscisic-acid-responsive DC3 promoter-binding factor and low temperature responsive elements suggesting a possible role for abscisic acid in modulating auxin-induced responses

Authors: Liming Lai and Xijin Ge
Collection: Literature

Genes (41):
AGL83, ALB3, AT1G05650, AT1G09310, AT1G10650, AT1G14390, AT1G14460, AT1G20750, AT1G29680, AT1G50390, AT1G62480, AT1G63490, AT2G32580, AT3G10040, AT3G20150, AT3G45420, AT3G48760, AT4G27190, AT5G04120, AT5G09340, AT5G37430, AT5G40450, AT5G47210, AT5G54560, AT5G58160,
AT5G58340, AT5G61260, CCR1, ERD14, GTL1, HDK, MLO7, MSRB6, PCAP1, PELPK1, PYL2, RING1B, UMAMIT9, WRKY42, WRKY62, ZAT11
